HOXA10: innate immunity interactions
Curated in InnateDB. Organism: Homo sapiens.

- CYBB interacts with HOXA10 (physical association; CYBB dna). electrophoretic mobility supershift assay, monocyte, histiocytic lymphoma cell, PMID 10766757
- Complex of 3 interactors (physical association). anti bait coimmunoprecipitation, monocyte, histiocytic lymphoma cell, PMID 14512427
- FGF2 interacts with HOXA10 (transcriptional regulation; FGF2 dna). chromatin immunoprecipitation assay, monocyte, histiocytic lymphoma cell, PMID 22493287